Operon: icd
Organism: Escherichia coli K-12 MG1655
Source: RegulonDB 14.5
Location: 1195123-1196373, forward strand
Promoter sequences: the transcription start is the capital letter

Genes in order:
1. icd (b1136): isocitrate dehydrogenase

Transcription units:
- icd, from promoter icdAp1 (sigma70), start -115 from icd, sequence gcattatagcctaataacgcgcatctttcatgacggcaaacaatagggtagtattgacaaGccaattacaaatcattaaca; repressed by ArcA-phosphorylated. Unrated evidence, PMID 2254241, 9922253, 25161193, 23274360, 21272324, 9209047.
- icd, from promoter icdAp2 (sigma70), start -162 from icd, sequence tctaaaagaagttttttgcatggtattttcagagattatgaattgccgcattatagcctaAtaacgcgcatctttcatgac; activated by Cra. Weak evidence, PMID 9922253, 23274360, 21272324.
